MNXR178197: R138-RXN.c

Reaction: beta-D-galactose (MNXM112) + PD03028 (MNXM588842) = MONOMER-52 (MNXM570839)
Not balanced or not checked.
Compounds:
- beta-D-galactose (MNXM112; chebi:27667), C6H12O6, charge 0, SMILES OC[C@H]1O[C@@H](O)[C@H](O)[C@@H](O)[C@H]1O
- PD03028 (MNXM588842; seedM:cpd29470)
- MONOMER-52 (MNXM570839; seedM:cpd29343)

The same reaction in each source database:
- ModelSEED rxn28128 (R138-RXN.c): beta D-Galactose + PD03028 = MONOMER-52
